Non-coding RNAs modulate tumor radiosensitivity and radioresistance through regulation of DNA damage response (DDR) pathways
Non-coding RNA regulation of the radiation-induced DNA damage response and its translational relevance. Christine Wilson, et al. Discov Oncol. 2026 Dec;17(NA). PMC13086974, F3

Non-coding RNAs modulate tumor radiosensitivity and radioresistance through regulation of DNA damage response (DDR) pathways. Representative microRNAs, long non-coding RNAs, and circular RNAs, implicated in radiosensitization (blue) and radioresistance (purple) are depicted. Radiosensitizing ncRNAs such as miR-101, miR-182, miR-34a, LINC-PINT, and lnc-RI enhance radiation response by suppressing DNA repair effectors or checkpoint regulators, whereas radioresistance-promoting ncRNAs such as HOTAIR, LINP1, and NORAD sustain DDR signaling and survival pathways. These ncRNAs collectively orchestrate cellular outcomes to ionizing radiation across diverse tumor types. Mechanisms depicted are supported by evidence from in vitro cellular models

Possible Homo sapiens genes, matched automatically to the figure's text: LINC-PINT, LINC00312, MIR421, LINP1, HOTAIR, NORAD
